# Versican core protein (gene VCAN, UniProt P13611, HMDBP02915, locus 5q14.3); also called Chondroitin sulfate proteoglycan 2, Chondroitin sulfate proteoglycan core protein 2, GHAP, Glial hyaluronate-binding protein, Large fibroblast proteoglycan, PG-M

Organism: Homo sapiens
Type: enzyme
Location: Secreted; extracellular space; extracellular matrix
General function: Involved in binding
Specific function: May play a role in intercellular signaling and in connecting cells with the extracellular matrix. May take part in the regulation of cell motility, growth and differentiation. Binds hyaluronic acid
Domains: Sushi (PF00084), Lectin_C (PF00059), V-set (PF07686), EGF (PF00008), Xlink (PF00193)

## Associated metabolites
Hyaluronic acid

## Gene Ontology
Function: glycosaminoglycan binding; binding; hyaluronic acid binding; metal ion binding; cation binding; calcium ion binding; ion binding; pattern binding; polysaccharide binding
Process: cell adhesion; cellular process

## References
PMID 19824718, PMID 2583089, PMID 7806529, PMID 7528742, PMID 7876137, PMID 7921538, PMID 1478664, PMID 2820964, PMID 10397680, PMID 1429726, PMID 2466833, PMID 2469524, PMID 8627343, PMID 16043844